HX 630
organism not stated, Comparative Toxicogenomics Database, MeSH C422175

HX 630 binds to protein:
- RARA, RARB, RXRA, RXRB, RXRG (PMID 9144408)
